Causal activity model. Organism: Homo sapiens.

1. protein-membrane adaptor activity, enabled by VAPA [PMID 39106189]
   occurs in: endoplasmic reticulum membrane [PMID 39106189]
   part of: phospholipid transfer to membrane [PMID 39106189]
   directly positively regulates (+) step 2 (intermembrane lipid transporter complex phosphatidylserine-phosphatidylinositol-4-phosphate exchange activity) [PMID 39106189]

2. phosphatidylserine-phosphatidylinositol-4-phosphate exchange activity, enabled by intermembrane lipid transporter complex (made of OSBPL10, OSBPL9) [PMID 39106189]
   3-sn-phosphatidyl-L-serine(1-) (located in cytoplasmic side of endoplasmic reticulum membrane) + 1-phosphatidyl-1D-myo-inositol 4-phosphate(3-) (located in cytoplasmic side of endosome membrane) => 3-sn-phosphatidyl-L-serine(1-) (located in cytoplasmic side of endosome membrane) + 1-phosphatidyl-1D-myo-inositol 4-phosphate(3-) (located in cytoplasmic side of endoplasmic reticulum membrane) [PMID 39106189]
   occurs in: endoplasmic reticulum-endosome membrane contact site [PMID 39106189]
   part of: phospholipid transfer to membrane [PMID 39106189]

Gene products: OSBPL10, OSBPL9, VAPA

Model: PS/PtdIns4P exchange by OSBPL9/OSBPL10 in ER-endosome membrane contact site (Human)
Change transporter complex to GO:7770015 - intermembrane lipid transporter complex after release